Organism: Homo sapiens

Ligands in cell-cell communication lists:
1. CD6 (T-cell differentiation antigen CD6): listed by Baccin 2019 (via LIANA), CellChatDB (via LIANA), CellChatDB v2, CellTalkDB, Cellinker (via LIANA), ConnectomeDB2025, ICELLNET v2, LRdb, NicheNet v1, NicheNet v2, connectomeDB2020; CD6 signalling; cell-cell contact; plasma membrane ligand; predicted; PMID 23602662, 26146185
2. L1CAM (Neural cell adhesion molecule L1): listed by Baccin 2019 (via LIANA), ConnectomeDB2025, ICELLNET v2, NicheNet v1, NicheNet v2, connectomeDB2020; plasma membrane; secreted ligand; predicted; PMID 22983139
3. S100A9 (Protein S100-A9): listed by CellTalkDB, ConnectomeDB2025, NicheNet v2; PMID 27151304
4. S100B (Protein S100-B): listed by CellTalkDB, ConnectomeDB2025, NicheNet v2; inferred from the human pair; PMID 23729438
5. [this receptor] (CD166 antigen): listed by ConnectomeDB2025, NicheNet v2; PMID 15048703, 23052204
6. LGALS8 (Galectin-8): listed by ConnectomeDB2025; PMID 20876211
7. S100A8 (Protein S100-A8): listed by ConnectomeDB2025; PMID 27151304

Receptor: ALCAM
Protein name: CD166 antigen